Pathway: protein lipoylation via endogenous pathway
Organism: Bordetella bronchiseptica (strain ATCC BAA-588 / NCTC 13252 / RB50) (Alcaligenes bronchisepticus)

Class: Protein modification

Sub-pathway: protein N(6)-(lipoyl)lysine from octanoyl-[acyl-carrier-protein]
Step 1 of 2: Octanoyltransferase, gene lipB (BB0171), UniProt Q7WR01, EC 2.3.1.181
  octanoyl-[ACP] + L-lysyl-[protein] = N(6)-octanoyl-L-lysyl-[protein] + holo-[ACP] + H(+) [RHEA:17665]
  Location: Cytoplasm
  Evidence for the pathway: by sequence model
Step 2 of 2: Lipoyl synthase, gene lipA (BB0172), UniProt Q7WR00, EC 2.8.1.8
  [[Fe-S] cluster scaffold protein carrying a second [4Fe-4S](2+) cluster] + N(6)-octanoyl-L-lysyl-[protein] + 2 oxidized [2Fe-2S]-[ferredoxin] + 2 S-adenosyl-L-methionine + 4 H(+) = [[Fe-S] cluster scaffold protein] + N(6)-[(R)-dihydrolipoyl]-L-lysyl-[protein] + 4 Fe(3+) + 2 hydrogen sulfide + 2 5'-deoxyadenosine + 2 L-methionine + 2 reduced [2Fe-2S]-[ferredoxin] [RHEA:16585]
  Cofactors: [4Fe-4S] cluster
  Location: Cytoplasm
  Evidence for the pathway: by sequence model
